Pathway figure: Phytochemicals as a Complement to Cancer Chemotherapy: Pharmacological Modulation of the Autophagy-Apoptosis Pathway
Paper: Phytochemicals as a Complement to Cancer Chemotherapy: Pharmacological Modulation of the Autophagy-Apoptosis Pathway. Md. Ataur Rahman, et al. Front Pharmacol. 2021;12:639628. PMC8138161, F6
Candidate Homo sapiens genes, from OCR of the figure and alias matching: MTOR, TLR4, CA12

Caption: Schematic representation of the mechanism of action of phytochemicals and reactive oxygen species (ROS), which lead to the control of several signaling pathways. ROS is produced by several internal and external stimuli. Extranally, ROS is activated through growth factors, LPS, TNF-α, thrombin, and inflammation. Different phytochemicals have been found to scavenge or decrease cellular ROS level by inhibiting or stimulating their action. Internally, phytochemicals inhibit PI3K or mTOR, which activates autophagy and reduces ROS production. Some phytochemicals have also been found to activate mitochrondrial ROS production while other phytochemicals scavenge ROS and protect against DNA damage. ROS production mediated by ER and inflammation activators is also reduced by phytochemicals, which modulate the autophagy-apoptosis pathways.
